A drug

Properties
Formula: C22H32O3
Exact mass: 344.2351
Mol weight: 344.49

Efficacy
Antineoplastic, Contraceptive, Progesterone receptor agonist

Targets
NR3C3 (PGR)

Pathways of the targets
Oocyte meiosis (hsa04114)
Progesterone-mediated oocyte maturation (hsa04914)
Estrogen signaling pathway (hsa04915)

Class
Hormonal agent
DG02004  Progesterone
DG01666  Progesterone receptor agonist

The drug described above: Medroxyprogesterone (INN)
KEGG drug D08166
Also called: Farlutal inyectable (TN)

Classification
Anatomical Therapeutic Chemical (ATC) classification > G GENITO URINARY SYSTEM AND SEX HORMONES > G03 SEX HORMONES AND MODULATORS OF THE GENITAL SYSTEM > G03A HORMONAL CONTRACEPTIVES FOR SYSTEMIC USE > G03AC Progestogens > G03AC06 Medroxyprogesterone
Anatomical Therapeutic Chemical (ATC) classification > G GENITO URINARY SYSTEM AND SEX HORMONES > G03 SEX HORMONES AND MODULATORS OF THE GENITAL SYSTEM > G03D PROGESTOGENS > G03DA Pregnen (4) derivatives > G03DA02 Medroxyprogesterone
Anatomical Therapeutic Chemical (ATC) classification > L ANTINEOPLASTIC AND IMMUNOMODULATING AGENTS > L02 ENDOCRINE THERAPY > L02A HORMONES AND RELATED AGENTS > L02AB Progestogens > L02AB02 Medroxyprogesterone
Drug groups > Hormonal agent > DG02004  Progesterone > DG00458  Medroxyprogesterone
Drug groups > Hormonal agent > DG01666  Progesterone receptor agonist > DG00458  Medroxyprogesterone
Target-based classification of drugs > Nuclear receptors > Estrogen like receptors > 3-Ketosteroid receptor > NR3C3 (PGR)

Comment
Progestin
Same as: C07119
ATC code: G03AC06 G03DA02 L02AB02
Chemical structure group: DG00458
Product (DG00458): D00951<JP/US>

Cross-references
CAS: 520-85-4
PubChem: 96024856
LigandBox: D08166
NIKKAJI: J6.606K
